EC 3.5.2.16: maleimide hydrolase

Reaction catalysed:
- maleimide + H2O = maleamate + H(+)
Other names: cyclic imide hydrolase; imidase
Comments:
- Succinimide and glutarimide, and sulfur-containing cyclic imides, such as rhodanine, can also act as substrates for the enzyme from Blastobacter sp. A17p-4.
- The reverse, cyclization, reaction is also catalyzed, but much more slowly.
- It has lower activity toward cyclic ureides, which are the substrates of EC 3.5.2.2.
Class: Hydrolases (EC 3.-.-.-) > Acting on carbon-nitrogen bonds, other than peptide bonds (EC 3.5.-.-) > In cyclic amides (EC 3.5.2.-)
Rhea reactions: maleimide + H2O = maleamate + H(+) (RHEA:24476)
